Organism: Homo sapiens
Source: DisGeNet, disease

Members (4):
CHN1, COL25A1, MAFB, SALL4

Category: Duane Retraction Syndrome